Possible Homo sapiens genes, matched automatically to the figure's text: CYP11A1, CYP2B6, SERPINB3, CYP17A1, SULT2A1, IGBP1

Caption: Key parts of the steroid pathway in relation to DHEA synthesis. For convenience, the downstream precursor components of aldosterone, cortisol and sex steroids’ synthesis are not shown. The enzymes critical for determining the availability of 17-OH-pregnenolone for DHEA synthesis are shown in the colored bubbles. The enzyme proteins are: CYP, cytochrome P450; HSD, hydroxysteroid dehydrogenase; Cyt-B5, cytochrome B5. Steroids: A4, androstenedione; T, testosterone.
Paper: The Enigma of the Adrenarche: Identifying the Early Life Mechanisms and Possible Role in Postnatal Brain Development. Angela L. Cumberland, et al. Int J Mol Sci. 2021 May;22(9):4296. PMC8122518, F1
Pathway figure: Enigma of the Adrenarche: Identifying the Early Life Mechanisms and Possible Role in Postnatal Brain Development
